Organism: Homo sapiens
Source: TRRUST v2
Content: regulatory links found by sentence-based text mining and checked by hand

Targets, direction not stated (1):
- CDKN1A (cyclin dependent kinase inhibitor 1A): PMID 17996705

Transcription factor: TAF5 (TATA-box binding protein associated factor 5)
